GRM5-OPRM1 complex
Homo sapiens, CORUM

The main analgesic effects of the alkaloid morphine are mediated by the mu-opioid receptor. The prolonged exposure of the G protein coupled mu-opiate receptor (MOR) with agonists results in a rapid decrease of receptor responsiveness leading to morphine tolerance and physical dependence. G protein-coupled metabotropic receptors (mGluRs) play a major role in modulatory CNS pathways and have been suggested to have pharmacological implications in pain and other neuro-pathological states. Inhibition of mGluRs can modulate opioid analgesia and opioid tolerance. It has been shown that the specific mGluR5 antagonist MPEP (2-methyl-6-(phenyl-ethynyl)-pyridine) can block hyperalgesia, nociceptive behaviour and inflammation and that the co-administration of MPEP with morphine could suppress the loss of morphine-induced anti-nociception and inhibit the development of morphine-induced tolerance. MOR phosphorylation and internalization is reduced by MPEP in MOR/mGluR5 expressing HEK 293 cells and primary cultured cortical neurons. D-Ala2,N-MePhe4,Gl-ol5-enkephalin (DAMGO)-induced MOR desensitization is blocked by MPEP treatment in MOR/mGluR5 expressing HEK 293 cells. The study established that the allosteric modulation of mGluR5 by MPEP results in a delayed MOR desensitization after chronic opioid treatment. The findings indicate, that the allosteric mGluR5 inhibitor MPEP is not simply working as an antagonist of glutamate signaling, but can change the conformation of a potential MOR/mGluR5 heterodimer to affect MOR phosphorylation and desensitization (PMID: 19162047).

Functions: G protein-coupled receptor signaling pathway; G protein-coupled glutamate receptor signaling pathway; sensory perception of pain; G protein-coupled opioid receptor signaling pathway
Cell line: HEK 293 cells
Purification: coimmunoprecipitation
Reference: PMID 19162047

Subunits (2):
- OPRM1 (opioid receptor mu 1): Mu-type opioid receptor
- GRM5 (glutamate metabotropic receptor 5): Metabotropic glutamate receptor 5
